Pathway figure: Trends in the development of remdesivir based inventions against COVID-19 and other disorders: A patent review
Paper: Trends in the development of remdesivir based inventions against COVID-19 and other disorders: A patent review. Mohd. Imran, et al. J Infect Public Health. 2021 Aug;14(8):1075-1086. PMC8236076, SF2

Caption: The intracellular metabolic pathway of remdesivir.
